MNXR119036: reaction in the MetaNetX namespace

Reaction: octanoyl-CoA (MNXM1093479) + [2-oxoglutarate dehydrogenase E2 lipoyl-carrier protein]-L-lysine (MNXM148686) = a [2-oxoglutarate-dehydrogenase E2 protein] N6-octanoyl-L-lysine (MNXM147922) + H(+) (MNXM1) + CoA (MNXM727276)
Mass and charge balanced.
EC numbers: 2.3.1

The same reaction in each source database:
- MetaCyc RXN-14958: octanoyl-CoA + [2-oxoglutarate dehydrogenase E2 lipoyl-carrier protein]-L-lysine => a [2-oxoglutarate-dehydrogenase E2 protein] N6-octanoyl-L-lysine + coenzyme A + H+
- ModelSEED rxn40983: Octanoyl-CoA + 2-oxoglutarate-dehydrogenase-E2-lipoyl-c = CoA + H+ + a-2-oxoglutarate-dehydrogenase-E2-protei
